Organism: Homo sapiens

Regulation collected from pathway and interaction resources:
1. MLH1 (DNA mismatch repair protein Mlh1) activates [this gene product] [BioGRID, DIP, HINT, HPRD, IntAct, Lit-BM-17, SPIKE; PMID 10037723, 16338176, 18206974, 10748105, 11292842, 11429708, 11793469, 12584560, 12810663, 14676842, 15225546, 16083711, 17581638, 18768816, 19015241, 20533529, 20706999, 22252508, 25077178, 25502805, 26496610, 33961781, 34591612, 37094360, 7892206, 31515488, 10748159, 12799449, 17148452, 20978114, 17145710, 19022408]
2. MSH2+MSH6 complex activates [this gene product] [SPIKE; PMID 18157157]
3. TP53 (Cellular tumor antigen p53) activates [this gene product] [SPIKE, Wang; PMID 18431400]
4. TP53 (Cellular tumor antigen p53) induces transcription of [this gene product] [DoRothEA-A, DoRothEA-reviews, SIGNOR, DoRothEA confidence A; PMID 15781865, 18431400]
5. Binding partners, no direction known: FAN1 [SPIKE; PMID 17148452]; PCNA [HINT, Lit-BM-17; PMID 15225546, 28439008, 17148452]

Intercellular roles and location: intracellular

Target: PMS2
Identifier: P54278
Protein name: Mismatch repair endonuclease PMS2